EC 2.7.10.2, non-specific protein-tyrosine kinase (SABIO-RK enzyme)
Other names: STD; SYK; SYN; Tck; TEC; TNK1; Tsk; IMD1; TXK; ITK; IYK; TYK2; JAK1; TYK3; JAK2; YES1; YK2; JAK3; ZAP70; Janus kinase 1; Janus kinase 2; LYN; MATK; Ntk; Janus kinase 3; JTK1; JTK9; L-JAK; LCK; LSK; ATP:[protein]-L-tyrosine O-phosphotransferase (non-specific); ABL; ABL1; ABL2; ABLL; ACK1; ACK2; AGMX1; ARG; ATK; ATP:protein-tyrosine O-phosphotransferase (ambiguous); BLK; Bmk; BMX; BRK; Bruton's tyrosine kinase; Bsk; BTK; BTKL; CAKb; Cdgip; CHK; CSK; CTK; CYL; cytoplasmic protein tyrosine kinase; EMT; ETK; Fadk; FAK; FAK2; FER; Fert1/2; FES; FGR; focal adhesion kinase; FPS; FRK; FYN; HCK; HCTK; HYL; p60c-src protein tyrosine kinase; PKB; protein-tyrosine kinase (ambiguous); PSCTK; PSCTK1; PSCTK2; PSCTK4; PSCTK5; PTK2; PTK2B; PTK6; PYK2; RAFTK; RAK; Rlk; Sik; SLK; SRC; SRC2; SRK; SRM; SRMS
Class: Transferases > Transferring phosphorous-containing groups > Protein-tyrosine kinases

Reactions measured:
- ATP + Protein tyrosine <-> ADP + Protein tyrosine phosphate
- IFNRJ2 <-> IFNRJ2_activated
- ((IFNRJ2_activated)(STAT1)) <-> STAT1_activated + IFNRJ2_activated
- ATP + Protein tyrosine <-> ADP + Protein tyrosine phosphate
- ATP + p-cyclin_cdc2 <-> ADP + p-cyclin_cdc2-p
- ATP + Peptide <-> ADP + Phosphopeptide